Source: MetaCyc pathway diagram

Processes:
1. phosphate + H+ + L-citrulline <=> L-ornithine + carbamoyl phosphate
   catalysed by: ornithine carbamoyltransferase; ArcB (needs or is activated by arg) (inhibited by UTP, CTP, ADP, AMP, phosphate, GTP, ATP); ArgF (inhibited by Zn2+, N-δ-(phosphonoacetyl)-L-ornithine, a sulfhydryl reagent); ArgF; OTCase (needs or is activated by 2-mercaptoethanol [mitochondrial matrix]) (inhibited by L-dithiothreitol [mitochondrial matrix], L-norvaline [mitochondrial matrix], Zn2+ [mitochondrial matrix]); ArgF (inhibited by L-ornithine, Zn2+, δ-N-(phosphonacetyl)-L-ornithine, 2-aminobutanoate); ArgI (inhibited by N-δ-(phosphonoacetyl)-L-ornithine, Zn2+, a sulfhydryl reagent, phosphate, L-norvaline); ArcB; ornithine carbamoyltransferase [mitochondrion]
2. ADP + 2 H+ + carbamoyl phosphate <=> ATP + ammonium + CO2
   catalysed by: ArcC; carbamate kinase [chloroplast]; carbamate kinase

Pathway name: L-citrulline degradation

Identifier: CITRULLINE-DEG-PWY
